# SRPK1
Organism: Homo sapiens

Complexes listed under this subunit:
1. SRPK1 x2 [PDB; PDB:7pqs]
2. MAGI1, SRPK1 [PDB; PDB:1wbp]